alpha-Linolenic acid metabolism - Homo sapiens (human)
KEGG pathway hsa00592
Organism: Homo sapiens (human) (Eukaryotes > Animals > Mammals > Primates)
Class: Metabolism > Lipid metabolism

Reactions
OPC8-CoA => trans-2-Enoyl-OPC8-CoA. OPC8-CoA + FAD <=> trans-2-Enoyl-OPC8-CoA + FADH2 (R07888, EC 1.3.3.6). Catalysed by acyl-CoA oxidase: ACOX1 (51), ACOX3 (8310).
3-Oxo-OPC8-CoA => OPC6-CoA. OPC6-CoA + Acetyl-CoA <=> CoA + 3-Oxo-OPC8-CoA (R07891, EC 2.3.1.16). Catalysed by acetyl-CoA acyltransferase 1: ACAA1 (30).
OPC6-CoA => trans-2-Enoyl-OPC6-CoA. OPC6-CoA + FAD <=> trans-2-Enoyl-OPC6-CoA + FADH2 (R07892, EC 1.3.3.6). Catalysed by acyl-CoA oxidase: ACOX1, ACOX3.
3-Oxo-OPC6-CoA => OPC4-CoA. OPC4-CoA + Acetyl-CoA <=> CoA + 3-Oxo-OPC6-CoA (R07895, EC 2.3.1.16). Catalysed by acetyl-CoA acyltransferase 1: ACAA1.
OPC4-CoA => trans-2-Enoyl-OPC4-CoA. OPC4-CoA + FAD <=> trans-2-Enoyl-OPC4-CoA + FADH2 (R07896, EC 1.3.3.6). Catalysed by acyl-CoA oxidase: ACOX1, ACOX3.
3-Oxo-OPC4-CoA => (+)-7-Isojasmonic acid CoA. (+)-7-Isojasmonic acid CoA + Acetyl-CoA <=> CoA + 3-Oxo-OPC4-CoA (R07899, EC 2.3.1.16). Catalysed by acetyl-CoA acyltransferase 1: ACAA1.
(9Z,12Z,15Z)-Octadecatrienoic acid => Stearidonic acid. (9Z,12Z,15Z)-Octadecatrienoic acid + Reduced acceptor + Oxygen <=> Stearidonic acid + Acceptor + 2 H2O (R07861, EC 1.14.19.-). Catalysed by acyl-CoA 6-desaturase (Delta-6 desaturase): FADS2 (9415).
Phosphatidylcholine => (9Z,12Z,15Z)-Octadecatrienoic acid. Phosphatidylcholine + H2O <=> 1-Acyl-sn-glycero-3-phosphocholine + (9Z,12Z,15Z)-Octadecatrienoic acid (R07859, EC 3.1.1.4). Catalysed by secretory phospholipase A2: PLA2G10BP (100652777), PLA2G2D (26279), PLA2G2E (30814), PLA2G2C (391013), PLA2G3 (50487), PLA2G1B (5319), PLA2G2A (5320), PLA2G5 (5322), PLA2G2F (64600), PLA2G12A (81579), PLA2G10 (8399), PLA2G12B (84647); phospholipase B1, membrane-associated: PLB1 (151056); cytosolic phospholipase A2: PLA2G4B (100137049), PLA2G4E (123745), PLA2G4F (255189), PLA2G4D (283748), PLA2G4A (5321), PLA2G4C (8605), JMJD7-PLA2G4B (8681); calcium-independent phospholipase A2: PLA2G6 (8398); HRAS-like suppressor 3: PLAAT3 (11145), PLAAT2 (54979).
Phosphatidylcholine => (9Z,12Z,15Z)-Octadecatrienoic acid. Phosphatidylcholine + H2O <=> 2-Acyl-sn-glycero-3-phosphocholine + (9Z,12Z,15Z)-Octadecatrienoic acid (R07860, EC 3.1.1.32). Catalysed by HRAS-like suppressor 3: PLAAT3, PLAAT2.

Compounds on the reference map, across all species
Phosphatidylcholine; (9S,13S,15Z)-12-Oxophyto-10,15-dienoate; (9Z,15Z)-(13S)-12,13-Epoxyoctadeca-9,11,15-trienoic acid; (9S,13S,15Z)-12-Oxo-10,11-dihydrophyto-15-enoate; 13(S)-HPOT; (9Z,12Z,15Z)-Octadecatrienoic acid; (-)-Jasmonic acid; 3-Hexenol; Methyl jasmonate; Stearidonic acid; Traumatic acid; Traumatin; 3-Hexenal; 12-Oxo-9(Z)-dodecenoic acid; 13(S)-HOT; (+)-7-Isojasmonic acid; (+)-7-Isomethyljasmonate; Etherolenic acid; Colnelenic acid; 9(S)-HPOT; 9-Oxononanoic acid; 3,6-Nonadienal; 9,10-EOT; 10-OPDA; 9(S)-HOT; OPC8-CoA; trans-2-Enoyl-OPC8-CoA; 3-Oxo-OPC8-CoA; OPC6-CoA; trans-2-Enoyl-OPC6-CoA; 3-Oxo-OPC6-CoA; OPC4-CoA; trans-2-Enoyl-OPC4-CoA; 3-Oxo-OPC4-CoA; (+)-7-Isojasmonic acid CoA; 2(R)-HPOT; 2(R)-HOT; Heptadecatrienal; Norlinolenic acid; Volicitin; 17-Hydroxylinolenic acid; (3Z)-Hex-3-en-1-yl acetate; 9-Hydroxy-12-oxo-10(E),15(Z)-octadecadienoic acid; 9-Hydroxy-12-oxo-15(Z)-octadecenoic acid

References
Schilmiller AL et al. Functional diversification of acyl-coenzyme A oxidases in jasmonic acid biosynthesis and action. Plant Physiol 143:812-24 (2007) doi:10.1104/pp.106.092916
Cruz Castillo M et al. Gene-specific involvement of beta-oxidation in wound-activated responses in Arabidopsis. Plant Physiol 135:85-94 (2004) doi:10.1104/pp.104.039925
Truman W et al. Arabidopsis systemic immunity uses conserved defense signaling pathways and is mediated by jasmonates. Proc Natl Acad Sci U S A 104:1075-80 (2007) doi:10.1073/pnas.0605423104
Kuroda H et al. Identification and functional analyses of two cDNAs that encode fatty acid 9-/13-hydroperoxide lyase (CYP74C) in rice. Biosci Biotechnol Biochem 69:1545-54 (2005) doi:10.1271/bbb.69.1545
Hamberg M. Hidden stereospecificity in the biosynthesis of divinyl ether fatty acids. FEBS J 272:736-43 (2005) doi:10.1111/j.1742-4658.2004.04510.x
Hamberg M et al. Activation of the fatty acid alpha-dioxygenase pathway during bacterial infection of tobacco leaves. Formation of oxylipins protecting against cell death. J Biol Chem 278:51796-805 (2003) doi:10.1074/jbc.M310514200
Creelman RA and Mulpuri R. The Oxylipin Pathway in Arabidopsis The Arabidopsis Book 1:e0012 (2002) doi:10.1199/tab.0012
